TMAO-Mediated Lipid Metabolism Regulatory Mechanism
Multi-omics reveals the mechanism of Trimethylamine N-oxide derived from gut microbiota inducing liver fatty of dairy cows. Chenlei Li, et al. BMC Genomics. 2025;26(NA). PMC11702196, F9

Schematic Model of TMAO-Mediated Lipid Metabolism Regulatory Mechanism. This figure provides a detailed illustration of the interplay between the AMPK signaling pathway and the oxidative phosphorylation pathway in bovine hepatic cells following TMAO treatment, as well as the potential mechanisms by which they cooperatively regulate lipid metabolism. Rectangles in the diagram represent genes, proteins, enzymes, and metabolites, with arrows indicating the direction of signal transduction or metabolic flux. Different colors denote regulatory relationships, with red indicating upregulation and blue indicating downregulation

Text mining of the figure suggests these Homo sapiens genes: CD36, FAT1, PRKAA1, PRKAA2, PRKAB1, PRKAB2, PRKAG1, PRKAG2, PRKAG3, APRT, MFAP1
